BHLHE40/41 (basic helix-loop-helix domain containing, class B)
Signalling relations curated in SPIKE. Organism: Homo sapiens.

- Family with members: BHLHE41, BHLHE40